MNXR201893: reaction in the MetaNetX namespace

Reaction: D-xylose [side 1] + 2 Na(+) [side 1] = D-xylose [side 2] + 2 Na(+) [side 2]
Mass and charge balanced. Transport between compartments.
Compounds:
- D-xylose (MNXM169454; chebi:53455), C5H10O5, charge 0, SMILES OC1OC[C@@H](O)[C@H](O)[C@H]1O
- Na(+) (MNXM27; chebi:29101), Na, charge 1, SMILES [Na+]

The same reaction in each source database:
- Rhea 73367: D-xylose(out) + 2 Na(+)(out) = D-xylose(in) + 2 Na(+)(in)
